Organism: Haemophilus influenzae (strain 86-028NP)

Sub-pathway: L-threonine from L-aspartate
Step 4 of 5: Homoserine kinase, gene thrB (NTHI0166), UniProt Q4QP96, EC 2.7.1.39
  L-homoserine + ATP = O-phospho-L-homoserine + ADP + H(+) [RHEA:13985]
  Location: Cytoplasm
  Function: Catalyzes the ATP-dependent phosphorylation of L-homoserine to L-homoserine phosphate.
  Evidence for the pathway: by sequence model

Pathway: L-threonine biosynthesis (amino-acid biosynthesis) in Haemophilus influenzae (strain 86-028NP).
